Possible Homo sapiens genes, matched automatically to the figure's text: EGFR, NPS, LRP1, FAS, BAX

Caption: Silk + bLf NPs induced apoptosis in EGFR +ve and EGFR −ve cells.Notes: Internalization of both forms of nanoformulation was facilitated via LRP1 receptors and EGFR in MDA-MB-231 cells and via death receptors in MCF-7 cells. In MDA-MB-231 cells, downregulation of anti-apoptotic genes and upregulation of apoptotic genes activated the intrinsic/mitochondrial pathway of apoptosis. In MCF-7 cells, apoptosis was mediated through upregulation of death receptors (Fas and Fas-L), caspase-8, and caspase-3 and -7, along with the upregulation in BAX. Black arrows in the figure show the upregulation and downregulation in gene expression. “Hybrid” denotes the formation of lyso-endosome (lysosome + endosome). Protein from NPs was released slowly inside the cells, and the unwanted materials, including NPs and receptors, were expunged by the cells via exocytosis. Red arrows are the signalling mechanism while black arrows are the effect of bLf on individual proteins/markers denoting upregulation or downregulation.Abbreviations: IAPs, inhibitors of apoptosis proteins; EGFR, epidermal growth factor receptor; Bcl, B-cell lymphoma-2; NPs, nanoparticles; bLf, bovine lactoferrin; Apo-bLf, apo-bovine lactoferrin; Fe-bLf, iron-saturated bovine lactoferrin; LRP, lipoprotein receptor-related protein; LfR, lactoferrin receptor; TfR, transferrin receptor; BAX, Bcl-2-associated X protein; Fas, death receptor; TRAIL, tumor necrosis factor-related apoptosis-inducing ligand.
Paper: Biodegradable Eri silk nanoparticles as a delivery vehicle for bovine lactoferrin against MDA-MB-231 and MCF-7 breast cancer cells. Kislay Roy, et al. Int J Nanomedicine. 2016;11:25-44. PMC4694672, F7
Pathway figure: Silk + bLf NPs induced apoptosis in EGFR +ve and EGFR −ve cells.Notes: Internalization of both forms of nanoformulation was facilitated via LRP1 receptors and EGFR in MDA-MB-231 cells and via death receptors in MCF-7 cells
